# FA core complex 1

Organism: Homo sapiens
Source: CORUM
Purification: cosedimentation
Reference: PMID 12093742

FANCE functions to target cytoplasmic FANCC to the nucleus.

Subunits (5):
- FANCA (FA complementation group A): Fanconi anemia group A protein
- FANCG (FA complementation group G): Fanconi anemia group G protein
- FANCC (FA complementation group C): Fanconi anemia group C protein
- FANCF (FA complementation group F): Fanconi anemia group F protein
- FANCE (FA complementation group E): Fanconi anemia group E protein

Synonyms: Fanconi anemia core complex 1
Functions: nucleus; DNA damage response; protein ubiquitination
Disease: FA complex is involved in Fanconi anemia (FA) disease.
